Organism: Halorhodospira halophila (strain DSM 244 / SL1) (Ectothiorhodospira halophila (strain DSM 244 / SL1))

Sub-pathway: precorrin-2 from uroporphyrinogen III
Step 1 of 1: Siroheme synthase 1, gene cysG1 (Hhal_1343), UniProt A1WWP8, EC 2.1.1.107, 1.3.1.76, 4.99.1.4
  uroporphyrinogen III + 2 S-adenosyl-L-methionine = precorrin-2 + 2 S-adenosyl-L-homocysteine + H(+) [RHEA:32459]
  precorrin-2 + NAD(+) = sirohydrochlorin + NADH + 2 H(+) [RHEA:15613]
  siroheme + 2 H(+) = sirohydrochlorin + Fe(2+) [RHEA:24360]
  Evidence for the pathway: by sequence model
Step 1 of 1: Siroheme synthase 2, gene cysG2 (Hhal_1933), UniProt A1WYD5, EC 2.1.1.107, 1.3.1.76, 4.99.1.4
  uroporphyrinogen III + 2 S-adenosyl-L-methionine = precorrin-2 + 2 S-adenosyl-L-homocysteine + H(+) [RHEA:32459]
  precorrin-2 + NAD(+) = sirohydrochlorin + NADH + 2 H(+) [RHEA:15613]
  siroheme + 2 H(+) = sirohydrochlorin + Fe(2+) [RHEA:24360]
  Evidence for the pathway: by sequence model

Sub-pathway: sirohydrochlorin from precorrin-2
Step 1 of 1: Siroheme synthase 1, gene cysG1 (Hhal_1343), UniProt A1WWP8, EC 2.1.1.107, 1.3.1.76, 4.99.1.4
  uroporphyrinogen III + 2 S-adenosyl-L-methionine = precorrin-2 + 2 S-adenosyl-L-homocysteine + H(+) [RHEA:32459]
  precorrin-2 + NAD(+) = sirohydrochlorin + NADH + 2 H(+) [RHEA:15613]
  siroheme + 2 H(+) = sirohydrochlorin + Fe(2+) [RHEA:24360]
  Evidence for the pathway: by sequence model
Step 1 of 1: Siroheme synthase 2, gene cysG2 (Hhal_1933), UniProt A1WYD5, EC 2.1.1.107, 1.3.1.76, 4.99.1.4
  uroporphyrinogen III + 2 S-adenosyl-L-methionine = precorrin-2 + 2 S-adenosyl-L-homocysteine + H(+) [RHEA:32459]
  precorrin-2 + NAD(+) = sirohydrochlorin + NADH + 2 H(+) [RHEA:15613]
  siroheme + 2 H(+) = sirohydrochlorin + Fe(2+) [RHEA:24360]
  Function: Multifunctional enzyme that catalyzes the SAM-dependent methylations of uroporphyrinogen III at position C-2 and C-7 to form precorrin-2 via precorrin-1. Then it catalyzes the NAD-dependent ring dehydrogenation of precorrin-2 to yield sirohydrochlorin. Finally, it catalyzes the ferrochelation of sirohydrochlorin to yield siroheme.
  Evidence for the pathway: by sequence model

Sub-pathway: siroheme from sirohydrochlorin
Step 1 of 1: Siroheme synthase 1, gene cysG1 (Hhal_1343), UniProt A1WWP8, EC 2.1.1.107, 1.3.1.76, 4.99.1.4
  uroporphyrinogen III + 2 S-adenosyl-L-methionine = precorrin-2 + 2 S-adenosyl-L-homocysteine + H(+) [RHEA:32459]
  precorrin-2 + NAD(+) = sirohydrochlorin + NADH + 2 H(+) [RHEA:15613]
  siroheme + 2 H(+) = sirohydrochlorin + Fe(2+) [RHEA:24360]
  Function: Multifunctional enzyme that catalyzes the SAM-dependent methylations of uroporphyrinogen III at position C-2 and C-7 to form precorrin-2 via precorrin-1. Then it catalyzes the NAD-dependent ring dehydrogenation of precorrin-2 to yield sirohydrochlorin. Finally, it catalyzes the ferrochelation of sirohydrochlorin to yield siroheme.
  Evidence for the pathway: by sequence model
Step 1 of 1: Siroheme synthase 2, gene cysG2 (Hhal_1933), UniProt A1WYD5, EC 2.1.1.107, 1.3.1.76, 4.99.1.4
  uroporphyrinogen III + 2 S-adenosyl-L-methionine = precorrin-2 + 2 S-adenosyl-L-homocysteine + H(+) [RHEA:32459]
  precorrin-2 + NAD(+) = sirohydrochlorin + NADH + 2 H(+) [RHEA:15613]
  siroheme + 2 H(+) = sirohydrochlorin + Fe(2+) [RHEA:24360]
  Evidence for the pathway: by sequence model

Pathway: siroheme biosynthesis (porphyrin-containing compound metabolism) in Halorhodospira halophila (strain DSM 244 / SL1) (Ectothiorhodospira halophila (strain DSM 244 / SL1)).
